Curated chemical-gene interactions, Comparative Toxicogenomics Database
Organism: Capra hircus

Effects on cell and tissue processes:
- the compound results in decreased musculoskeletal movement, in Fetus, Musculoskeletal System (PMID 23603380)

Compound: Lobeline (MeSH D008120)
